Organism: Synechococcus sp. (strain CC9902)

Sub-pathway: oxaloacetate from (S)-malate (quinone route)
Step 1 of 1: Probable malate:quinone oxidoreductase, gene mqo (Syncc9902_1584), UniProt Q3AWX1, EC 1.1.5.4
  (S)-malate + a quinone = a quinol + oxaloacetate [RHEA:46012]
  Cofactors: FAD
  Evidence for the pathway: by sequence model

Pathway: tricarboxylic acid cycle (carbohydrate metabolism) in Synechococcus sp. (strain CC9902).
